Drug: Imazodan hydrochloride (USAN)
KEGG drug D04508

Properties
Formula: C13H12N4O. HCl
Exact mass: 276.0778
Mol weight: 276.72

Efficacy
Cardiotonic, Phosphodiesterase inhibitor

Targets
PDE3

Pathways of the targets
Purine metabolism (hsa00230)
cGMP-PKG signaling pathway (hsa04022)
cAMP signaling pathway (hsa04024)
Apelin signaling pathway (hsa04371)

Interactions
Drug interaction

Class
Cardiovascular agent
DG01703  Cardiotonic
DG01758  Pimobendan type cardiotonic
DG01507  Phosphodiesterase III inhibitor
DG01758  Pimobendan type cardiotonic

Classification
Drug groups > Cardiovascular agent > DG01703  Cardiotonic > DG01758  Pimobendan type cardiotonic
Drug groups > Cardiovascular agent > DG01507  Phosphodiesterase III inhibitor > DG01758  Pimobendan type cardiotonic
Target-based classification of drugs > Enzymes > Hydrolases (EC3) > Phosphodiesterases > PDE3

Cross-references
CAS: 89198-09-4
PubChem: 47206356
LigandBox: D04508
